RHEA:87843: L-cysteinal + NAD(+) + H2O = L-cysteate + NADH + 2 H(+)

Participants:
- L-cysteinal [L-cysteinal zwitterion]: CHEBI:747590; formula C3H7NO4S, charge 0
- NAD(+) [NAD(1−)]: CHEBI:57540; formula C21H26N7O14P2, charge -1; SMILES NC(=O)c1ccc[n+]([C@@H]2O[C@H](COP(=O)([O-])OP(=O)([O-])OC[C@H]3O[C@@H](n4cnc5c(N)ncnc54)[C@H](O)[C@@H]3O)[C@@H](O)[C@H]2O)c1
- H2O [water]: CHEBI:15377; formula H2O, charge 0; SMILES O
- L-cysteate [L-cysteate(1−)]: CHEBI:58090; formula C3H6NO5S, charge -1; SMILES [NH3+][C@@H](CS(=O)(=O)[O-])C(=O)[O-]
- NADH [NADH(2−)]: CHEBI:57945; formula C21H27N7O14P2, charge -2; SMILES NC(=O)C1=CN([C@@H]2O[C@H](COP(=O)([O-])OP(=O)([O-])OC[C@H]3O[C@@H](n4cnc5c(N)ncnc54)[C@H](O)[C@@H]3O)[C@@H](O)[C@H]2O)C=CC1
- 2 x H(+) [hydron]: CHEBI:15378; formula H, charge 1; SMILES [H+]
Status: approved, chemically balanced.
Cross-references: MetaCyc RXN-25871
Comment: RHEA:87843 part of RHEA:87203

Literature: PMID:41404639, PMID:41391761
